Pathway figure: MicroRNA and Their Potential Role in Conjunctival Disorders
Paper: MicroRNA and Their Potential Role in Conjunctival Disorders. Nazmul Huda Syed, et al. Korean J Ophthalmol. 2022 Oct;36(5):452-462. PMC9582503, F1
Possible Homo sapiens genes, matched automatically to the figure's text: DGCR8, DROSHA, RAN

Caption: Illustration of multistep canonical microRNA (miRNA) biogenesis pathway in humans. Pol = polymerase; pri-miRNA = primary miRNA; DGCR8 = DiGeorge syndrome critical region 8; pre-miRNA = precursors of miRNA; Ran = ras-related nuclear protein; GTP = guanosine triphosphate; TRBP = HIV-transactivating response RNA-binding protein; AGO = Argonaute; miRISC = miRNA-induced silencing complex; mRNA = messenger RNA. Created using BioRender (Toronto, Canada; https://biorender.com/).
